# endogenous retrovirus group V Env polyprotein
KEGG ortholog K24613
Symbol: ERVV

## Genes in model organisms
  Homo sapiens (human): ERVV-2, ERVV-1
